LNX2 (ligand of numb-protein X 2)
Signalling relations curated in SPIKE. Organism: Homo sapiens.

Interacts with: UBE2I (Y2H) [PMID 19549727]; NUMBL (IP) [PMID 16713569]; UBE2Z (Y2H) [PMID 19549727]; LNX1 (IP) [PMID 16713569]; UBE2T (Y2H) [PMID 19549727]